Organism: Homo sapiens

Regulation collected from pathway and interaction resources:
- AR (Androgen receptor) activates [this gene product] [BioGRID, HINT, HPRD, Lit-BM-17, NetPath, SPIKE, Wang; PMID 11971970, 20974212, 12089345, 14593076, 15256534, 15598662, 23518348, 16469706, 16914745, 20812024, 16713569]
- SIRT1 (NAD-dependent protein deacetylase sirtuin-1) activates [this gene product] [HINT, SIGNOR, SPIKE; PMID 15175761, 18829436, 22395773, 16713569]
- SPEN (Msx2-interacting protein) activates [this gene product] [BioGRID, Cui2007, HINT, HPRD, SPIKE, Wang; PMID 12897056, 11331609, 16713569]
- AKT1 (RAC-alpha serine/threonine-protein kinase) inhibits [this gene product] [PhosphoSite, SIGNOR, iPTMnet, phosphoELM; PMID 23940660]
- CSNK2A1 (Casein kinase II subunit alpha) acts on [this gene product] [PhosphoSite, iPTMnet; PMID 22675025]
- PPP1CA (Serine/threonine-protein phosphatase PP1-alpha catalytic subunit) acts on [this gene product] [DEPOD; PMID 12410313]
- PPP1CB (Serine/threonine-protein phosphatase PP1-beta catalytic subunit) acts on [this gene product] [DEPOD; PMID 12410313]
- PPP1CC (Serine/threonine-protein phosphatase PP1-gamma catalytic subunit) acts on [this gene product] [DEPOD; PMID 12410313]
- PRKACA (cAMP-dependent protein kinase catalytic subunit alpha) acts on [this gene product] [PhosphoSite, iPTMnet; PMID 23129261]
- Signalling regulators without a cited paper, each acts on [this gene product]: ERBB2 [PhosphoPoint]; PRKCA [PhosphoSite, iPTMnet]
- AR (Androgen receptor) induces transcription of [this gene product] [ExTRI, HTRIdb, JASPAR, RegNetwork, TRED, DoRothEA confidence C; PMID 19351840, 20610535]
- RELA (Transcription factor p65) induces transcription of [this gene product] [ExTRI, TRRUST, DoRothEA confidence D; PMID 11884528, 17876798]
- NFKB1 (Nuclear factor NF-kappa-B p105 subunit) induces transcription of [this gene product] [TRRUST, DoRothEA confidence D; PMID 17876798]
- VDR (Vitamin D3 receptor) induces transcription of [this gene product] [TRRUST, DoRothEA confidence D; PMID 23098689]
- Phosphorylation at Ser70 by PRKACA [PhosphoSite]; PRKCA [PhosphoSite]
- Phosphorylation at Ser1450 by AKT1 [PhosphoSite, SIGNOR, phosphoELM; PMID 23940660]
- Phosphorylation at Ser2436 by CSNK2A1 [PhosphoSite]
- Binding partners, no direction known: ATXN1 [HPRD, SPIKE; PMID 16713569]; CBFA2T2 [HPRD, SPIKE; PMID 10675041, 16713569]; CHD1 [HPRD, Lit-BM-17, SPIKE; PMID 12890497, 16713569]; DEAF1 [ELM, LMPID; PMID 17560331, 23372760]; DHX30 [HPRD, SPIKE; PMID 17255935]; ETV6 [BioGRID, Lit-BM-17; PMID 11439334, 11001911]; GPS2 [HINT, HPRD; PMID 11931768, 12628926, 33961781]; HDAC4 [HINT, Lit-BM-17, SPIKE, Wang; PMID 10640275, 10860984, 11804585, 17956988, 23752268, 16713569]; HDAC5 [HINT, HPRD, SPIKE, Wang; PMID 10640275, 10860984, 23752268, 16713569]; HDAC7 [HINT, SPIKE, Wang; PMID 11466315, 23752268, 12590135]; HDAC9 [HPRD, SPIKE, Wang; PMID 11466315, 12590135, 16713569]; HESX1 [HPRD, SPIKE; PMID 11748154, 16713569]; HEY2 [Cui2007, HPRD, NetPath, SPIKE, Wang; PMID 11486045, 16713569]; MECP2 [HPRD, SPIKE; PMID 11441023, 16713569]; MYB [HINT, Lit-BM-17, Wang; PMID 14761981, 20195357]; NCOR2 [Cui2007, Lit-BM-17, SPIKE, Wang; PMID 11013263, 16033423]; NELFE [HPRD, SPIKE; PMID 14667819, 16713569]; NR1D1 [DIP, HINT, HPRD, IntAct, LMPID, SPIKE; PMID 20581824, 36414641, 8948627, 9482666, 15604093, 16713569]; NR1D2 [HINT, HPRD, SPIKE; PMID 33571111, 9611234, 8948627, 9482666, 16713569]; NR1H2 [HINT, HPRD, Lit-BM-17; PMID 12663743, 26120082, 15604093]; NR1H3 [HINT, HPRD, IntAct, Lit-BM-17; PMID 12663743, 26120082, 33961781, 15604093]; NR2E3 [HPRD, SPIKE; PMID 17255935]; NR3C1 [BioGRID, HINT, HPRD, LMPID, Lit-BM-17, SPIKE; PMID 12569182, 12011091, 15016838, 19913032, 15870285, 16713569]; NR6A1 [HINT, HPRD, SPIKE; PMID 10940306, 17416745, 16713569]; PDCD2 [HPRD, SPIKE; PMID 12149646, 16713569]; PHB1 [HPRD, SPIKE; PMID 12466959, 16713569]; PML [HINT, HPRD, Lit-BM-17, SPIKE; PMID 10882117, 11430826, 16713569]; PPARD [HINT, HPRD, Lit-BM-17; PMID 11867749, 11903058, 15001550, 21775429]; PTMA [HPRD, SPIKE; PMID 12634383, 16713569]; RARA [DIP, HINT, HPRD, IntAct, LMPID, Lit-BM-17, SPIKE; PMID 20543827, 10336495, 10882117, 15336696, 16606617, 25303530, 7566114, 9121466, 9486655, 9531570, 15604093, 21988832, 19913032, 16469706, 18978041, 16713569]
- Binding partners, no direction known: RARG [Lit-BM-17, SPIKE; PMID 10336495, 9531570]; RBBP7 [SPIKE, Wang; PMID 17255935]; RUNX1T1 [BioGRID, DIP, ELM, HINT, HPRD, IntAct, LMPID, Lit-BM-17, SPIKE; PMID 17572682, 18952841, 17560331, 23372760, 10882117, 11113190, 15109542, 9819405, 11533236, 15333839, 16227606, 12874834, 16713569]; RXRA [BioGRID, HINT; PMID 15116119, 11124027, 11903058]; SAP30 [HPRD, SPIKE, Wang; PMID 9702189, 16713569]; SIN3A [KEGG, SPIKE, Wang; PMID 16713569]; SKI [HINT, HPRD, IntAct, SPIKE, Wang; PMID 10049357, 11430826, 14525983, 17145710]; SKIL [HINT, HPRD, Lit-BM-17, SPIKE; PMID 10049357, 15231748, 12764135, 16713569]; SNW1 [HINT, Lit-BM-17; PMID 14985122, 20467437]; SP1 [HPRD, Lit-BM-17; PMID 15878880]; TBL1X [HINT, HPRD, SPIKE; PMID 10809664, 10944117, 11931768, 12628926, 16713569]; TBL1XR1 [HINT, HPRD; PMID 12628926, 21258344, 11931768]; THRA [BioGRID, HINT, HPRD, Lit-BM-17; PMID 15131262, 17242407, 7566114, 9804773, 9849963, 15604093, 11889044]; THRB [BioGRID, HINT, HPRD, Lit-BM-17; PMID 14985366, 25572392, 11903058, 15336696, 17242407, 19211732, 7566114, 9121466, 12799135, 16464943]; TRIM28 [SPIKE, Wang; PMID 11013263]; VDR [HINT, Lit-BM-17; PMID 10877839, 11124027, 12460926, 19098224, 9878542]; ZBTB16 [HINT, HPRD, SPIKE; PMID 11865059, 16024608, 9531570, 16713569]; ZBTB33 [BioGRID, HINT, HPRD, SPIKE; PMID 36786995, 14527417, 16713569]; ZMYND11 [HPRD, SPIKE; PMID 10734313, 16713569]

Intercellular roles and location: adhesion, cell adhesion, intracellular, plasma membrane
NetPath pathways: Androgen receptor (AR); Notch

Target: NCOR1
Identifier: O75376
Protein name: Nuclear receptor corepressor 1